Isopentenyl diphosphate biosynthesis via DXP pathway in Escherichia fergusonii (strain ATCC 35469 / DSM 13698 / CCUG 18766 / IAM 14443 / JCM 21226 / LMG 7866 / NBRC 102419 / NCTC 12128 / CDC 0568-73)

Class: Isoprenoid biosynthesis

Sub-pathway: isopentenyl diphosphate from 1-deoxy-D-xylulose 5-phosphate
Step 2 of 6: 2-C-methyl-D-erythritol 4-phosphate cytidylyltransferase, gene ispD (EFER_0321), UniProt B7LWK8, EC 2.7.7.60
  2-C-methyl-D-erythritol 4-phosphate + CTP + H(+) = 4-CDP-2-C-methyl-D-erythritol + diphosphate [RHEA:13429]
  Evidence for the pathway: by sequence model
Step 3 of 6: 4-diphosphocytidyl-2-C-methyl-D-erythritol kinase, gene ispE (EFER_1753), UniProt B7LSI2, EC 2.7.1.148
  4-CDP-2-C-methyl-D-erythritol + ATP = 4-CDP-2-C-methyl-D-erythritol 2-phosphate + ADP + H(+) [RHEA:18437]
  Evidence for the pathway: by sequence model
Step 4 of 6: 2-C-methyl-D-erythritol 2,4-cyclodiphosphate synthase, gene ispF (EFER_0322), UniProt B7LWK9, EC 4.6.1.12
  4-CDP-2-C-methyl-D-erythritol 2-phosphate = 2-C-methyl-D-erythritol 2,4-cyclic diphosphate + CMP [RHEA:23864]
  Cofactors: a divalent metal cation
  Function: Involved in the biosynthesis of isopentenyl diphosphate (IPP) and dimethylallyl diphosphate (DMAPP), two major building blocks of isoprenoid compounds. Catalyzes the conversion of 4-diphosphocytidyl-2-C-methyl-D-erythritol 2-phosphate (CDP-ME2P) to 2-C-methyl-D-erythritol 2,4-cyclodiphosphate (ME-CPP) with a corresponding release of cytidine 5-monophosphate (CMP).
  Evidence for the pathway: by sequence model
Step 5 of 6: 4-hydroxy-3-methylbut-2-en-1-yl diphosphate synthase (flavodoxin), gene ispG (EFER_0657), UniProt B7LKC3, EC 1.17.7.3
  (2E)-4-hydroxy-3-methylbut-2-enyl diphosphate + oxidized [flavodoxin] + H2O + 2 H(+) = 2-C-methyl-D-erythritol 2,4-cyclic diphosphate + reduced [flavodoxin] [RHEA:43604]
  Cofactors: [4Fe-4S] cluster
  Function: Converts 2C-methyl-D-erythritol 2,4-cyclodiphosphate (ME-2,4cPP) into 1-hydroxy-2-methyl-2-(E)-butenyl 4-diphosphate.
  Evidence for the pathway: by sequence model
Step 6 of 6: 4-hydroxy-3-methylbut-2-enyl diphosphate reductase, gene ispH (EFER_0022), UniProt B7LVN5, EC 1.17.7.4
  isopentenyl diphosphate + 2 oxidized [2Fe-2S]-[ferredoxin] + H2O = (2E)-4-hydroxy-3-methylbut-2-enyl diphosphate + 2 reduced [2Fe-2S]-[ferredoxin] + 2 H(+) [RHEA:24488]
  dimethylallyl diphosphate + 2 oxidized [2Fe-2S]-[ferredoxin] + H2O = (2E)-4-hydroxy-3-methylbut-2-enyl diphosphate + 2 reduced [2Fe-2S]-[ferredoxin] + 2 H(+) [RHEA:24825]
  Cofactors: [4Fe-4S] cluster
  Evidence for the pathway: by sequence model
